Organism: Homo sapiens

Ligands in cell-cell communication lists:
FGF19 (Fibroblast growth factor 19): listed by Baccin 2019 (via LIANA), CellTalkDB, ConnectomeDB2025, EMBRACE (via LIANA), LIANA consensus, LRdb, NicheNet v2, OmniPath ligrecextra, Ramilowski 2015, connectomeDB2020, iTALK; secreted ligand; inferred from the human pair; literature supported; growth factor; PMID 22442730, 30944224
FGF21 (Fibroblast growth factor 21): listed by CellTalkDB, ConnectomeDB2025, LIANA consensus, NicheNet v2; inferred from the human pair; PMID 22442730

Receptor: KLB
Protein name: Beta-klotho